Sonic hedgehog protein (SHH) (Sonic hedgehog protein, SHH, UniProt Q15465)

Organism: Homo sapiens

Reactions it takes part in
Sonic hedgehog protein (SHH) => Protein patched homolog 1 (PTCH1)

Function
Sonic hedgehog protein: The C-terminal part of the sonic hedgehog protein precursor displays an autoproteolysis and a cholesterol transferase activity (By similarity). Both activities result in the cleavage of the full-length protein into two parts (ShhN and ShhC) followed by the covalent attachment of a cholesterol moiety to the C-terminal of the newly generated ShhN (By similarity). Both activities occur in the reticulum endoplasmic (By similarity). Once cleaved, ShhC is degraded in the endoplasmic reticulum (By similarity).